Organism: Homo sapiens
Source: HPA subcellular, main location

Members (4):
BRIX1, NOL12, NOL7, RRP1

Category: Mitotic chromosome;Nucleoli